MNXR162988: Transport of ThrThrArg, Extracellular

Reaction: PMF [side 1] + Threonyl-Threonyl-Arginine [side 1] = PMF [side 2] + Threonyl-Threonyl-Arginine [side 2]
Mass and charge balanced. Transport between compartments.
Compounds:
- PMF (MNXM01; mnx:PMF), H, charge 1, SMILES [H+]
- Threonyl-Threonyl-Arginine (MNXM744916; biggM:thrthrarg), C14H29N6O6, charge 1, SMILES C[C@@H](O)[C@H](NC(=O)[C@H](N)[C@@H](C)O)C(=O)N[C@H](CCCNC(N)=[NH2+])C(=O)O

The same reaction in each source database:
- BiGG THRTHRARGt (Transport of ThrThrArg, Extracellular): H+ [cytosol] + Threonyl-Threonyl-Arginine [cytosol] = H+ [extracellular] + Threonyl-Threonyl-Arginine [extracellular]
- VMH THRTHRARGt: h [extracellular] + Threonyl-Threonyl-Arginine [extracellular] => h [cytosol] + Threonyl-Threonyl-Arginine [cytosol]
